Causal activity model. Organism: Mus musculus.

1. peptide-O-fucosyltransferase activity, enabled by Pofut2 [PMID 20637190, PMID 33909046]
   occurs in: endoplasmic reticulum membrane [PMID 20637190]
   part of: protein O-linked glycosylation via fucose [PMID 20637190, PMID 33909046]
   provides input for step 2 (B3glct glycosyltransferase activity)
2. glycosyltransferase activity, enabled by B3glct [PMID 33909046]
   UDP-D-glucose(2-) => UDP
   occurs in: endoplasmic reticulum membrane [PMID 33909046]
   part of: protein O-linked glycosylation via fucose [PMID 33909046]
3. fucosyltransferase activity, enabled by Pofut3 [PMID 39775168]
   occurs in: endoplasmic reticulum membrane [PMID 39775168]
   part of: protein O-linked glycosylation via fucose [PMID 39775168]
4. fucosyltransferase activity, enabled by Pofut4 [PMID 39775168]
   occurs in: endoplasmic reticulum membrane [PMID 39775168]
   part of: protein O-linked glycosylation via fucose [PMID 39775168]

Gene products: B3glct, Pofut2, Pofut3, Pofut4

Model: Protein O-linked fucosylation 1 (Mouse)